Reaction: [Protein]-N6-[(2S,3R)-2-amino-8-carboxyoctan-3-yl]-L-lysine (MNXM1562505) + NADP(+) (MNXM5) + H2O (WATER) = H(+) (MNXM1) + (8S)-8-amino-7-oxononanoate (MNXM726864) + Protein lysine (MNXM729229) + NADPH (MNXM738702)
Mass and charge balanced.
Compounds:
- [Protein]-N6-[(2S,3R)-2-amino-8-carboxyoctan-3-yl]-L-lysine (MNXM1562505; keggC:C22465), C16H30N4O4*2, charge 0, SMILES [*]NC(=O)[C@H](CCCCN[C@H](CCCCCC(=O)O)[C@H](C)N)NC([*])=O
- NADP(+) (MNXM5; chebi:58349), C21H25N7O17P3, charge -3, SMILES NC(=O)C1=CC=C[N+]([C@@H]2O[C@H](COP(=O)([O-])OP(=O)([O-])OC[C@H]3O[C@@H](N4C=NC5=C4N=CN=C5N)[C@H](OP(=O)([O-])[O-])[C@@H]3O)[C@@H](O)[C@H]2O)=C1
- H2O (WATER; mnx:WATER), H2O, charge 0, SMILES [H]O[H]
- H(+) (MNXM1; mnx:PROTON), H, charge 1, SMILES [H+]
- (8S)-8-amino-7-oxononanoate (MNXM726864; chebi:149468), C9H17NO3, charge 0, SMILES C[C@H]([NH3+])C(=O)CCCCCC(=O)[O-]
- Protein lysine (MNXM729229; keggC:C02188), C7H13N3O2*2, charge 0, SMILES [*]NC(=O)[C@H](CCCCN)NC([*])=O
- NADPH (MNXM738702; chebi:57783), C21H26N7O17P3, charge -4, SMILES NC(=O)C1=CN([C@@H]2O[C@H](COP(=O)([O-])OP(=O)([O-])OC[C@H]3O[C@@H](N4C=NC5=C4N=CN=C5N)[C@H](OP(=O)([O-])[O-])[C@@H]3O)[C@@H](O)[C@H]2O)C=CC1

The same reaction in each source database:
- KEGG: (8S)-8-Amino-7-oxononanoate + Protein lysine + NADPH + H+ <=> [Protein]-N6-[(2S,3R)-2-amino-8-carboxyoctan-3-yl]-L-lysine + H2O + NADP+

Names: 8-amino-7-oxononanoate carboxylating dehydrogenase
EC numbers: 2.6.1.121 (8-amino-7-oxononanoate carboxylating dehydrogenase)
Source identifiers: KEGG R12949
MetaNetX MNXR199088
